AIFM2 (Homo sapiens): relations recorded in Comparative Toxicogenomics Database
This database curates links between chemicals and genes. Its gene-to-gene pairs are inferred by rule, often only because both genes are linked to the same chemical, so the cited papers may not show a direct effect.

AIFM2 has its expression controlled by ATF3 [PMID 35061333]; NOG [PMID 27188386]; TGFB1 [PMID 30165855].
AIFM2 is affected by 17beta-estradiol [PMID 30165855]; 2,3,7,8-tetrachlorodibenzodioxine [PMID 20106945, 21632981, 34747641]; 4,4'-sulfonyldiphenol [PMID 34186270]; Bisphenol B [PMID 34186270]; CGP 52608 [PMID 28238834]; Copper [PMID 20971185]; acrylamide [PMID 32763439]; aristolochic acid A [PMID 33212167]; benzo[a]pyrene [PMID 21632981, 26001963, 26238291, 27901495, 30157460]; bisphenol A [PMID 30903817, 33376534, 34186270]; bisphenol F [PMID 34186270]; bortezomib [PMID 20977926]; cadmium atom [PMID 35301059]; cadmium dichloride [PMID 25596134]; cadmium sulfide [PMID 27866839]; chloroacetaldehyde [PMID 25596134]; cisplatin [PMID 25596134, 27392435]; clodronic acid [PMID 25596134]; cobalt dichloride [PMID 19320972]; copper(II) sulfate [PMID 19549813]; cyclosporin A [PMID 20106945, 25562108, 25596134]; dexamethasone [PMID 25047013]; dioxygen [PMID 25596134]; dorsomorphin [PMID 27188386]; endosulfan [PMID 26722802].
AIFM2 is affected by ethyl methanesulfonate [PMID 23649840]; fenofibrate [PMID 25596134]; fulvestrant [PMID 31601247]; hydrogen peroxide [PMID 20044591]; hydroquinone [PMID 31256213]; ibuprofen [PMID 25596134]; methyl methanesulfonate [PMID 23649840, 26011545]; methylarsonous acid [PMID 20886546]; methylglyoxal [PMID 30447388]; paracetamol [PMID 25704631, 26690555]; phenylmercury acetate [PMID 26272509, 27188386]; sodium arsenite [PMID 21281968, 25493608, 29361514]; sulindac [PMID 11906190]; sunitinib [PMID 31533062]; urethane [PMID 28818685].
AIFM2 is in a complex with RORA.